A KEGG ortholog group

Pathways:
* MAPK signaling pathway - yeast (map04011)

The ortholog described above: mating pheromone A-factor
KEGG ortholog K11235
Symbol: MFA

Genes in model organisms:
* Saccharomyces cerevisiae (budding yeast): MFA1, MFA2
